Pathway figure: Hh signalling—a simplified model
Paper: Hedgehog signalling in breast cancer. Maria Kasper, et al. Carcinogenesis. 2009 Jun;30(6):903-911. PMC2691147, Fig. 1
Candidate Homo sapiens genes, from OCR of the figure and alias matching: SUFU, PTCH1, SMO

Caption: Hh signalling—a simplified model. In the absence of Hh ligand (Hh), the pathway is inactive. Ptch1 inhibits the activity of Smo, thus the pathway activating Gli transcription factors is prevented from entering the nucleus and the Hh target genes are repressed. Activation of the pathway is initiated upon Hh binding to Ptch1, which leads to de-repression of Smo. As a consequence, a signalling cascade involving a multi-protein complex and the primary cilium as the processing platform leads to the translocation of the active form of Gli transcriptional activators to the nucleus. The Hh/Gli target genes are activated including Ptch1 and Gli1 itself. IFT, intraflagellar proteins; PKA, protein kinase A; Sufu, suppressor of fused.
